# hsa-miR-184
Organism: Homo sapiens
Identifier: MIMAT0000454

Regulation collected from pathway and interaction resources:
JUN (Transcription factor Jun) represses transcription of hsa-miR-184 [TransmiR; PMID 24157866, 24976536]
DNMT1 (DNA (cytosine-5)-methyltransferase 1) represses transcription of hsa-miR-184 [TransmiR; PMID 27470638]
E2F1 (Transcription factor E2F1) induces transcription of hsa-miR-184 [TransmiR; PMID 27470638]
MECP2 (Methyl-CpG-binding protein 2) represses transcription of hsa-miR-184 [TransmiR; PMID 18203756]
MYC (Myc proto-oncogene protein) represses transcription of hsa-miR-184 [TransmiR; PMID 27431728]
STAT3 (Signal transducer and activator of transcription 3) induces transcription of hsa-miR-184 [TransmiR; PMID 23696368]
TP53 (Cellular tumor antigen p53) induces transcription of hsa-miR-184 [TransmiR; PMID 26886852]